MNXR187792: reaction in the MetaNetX namespace

Reaction: Reduced flavin + O2 + betulin = Flavin + Lup-20(29)-en-28-al, 3beta-hydroxy- + 2 H2O
Not balanced or not checked.
Compounds:
- Reduced flavin (MNXM728242; seedM:cpd21035), C12H11N4O2*, charge 0, SMILES [*]N1C2=CC(C)=C(C)C=C2NC2C(=O)NC(=O)N=C21
- O2 (MNXM735438; chebi:15379), O2, charge 0, SMILES O=O
- betulin (MNXM736192; chebi:3086), C30H50O2, charge 0, SMILES C=C(C)[C@@H]1CC[C@]2(CO)CC[C@]3(C)[C@H](CC[C@@H]4[C@@]5(C)CC[C@H](O)C(C)(C)[C@@H]5CC[C@]43C)[C@@H]12
- Flavin (MNXM729101; seedM:cpd11630), C12H9N4O2*, charge 0, SMILES [*]N1C2=CC(C)=C(C)C=C2N=C2C(=O)NC(=O)N=C21
- Lup-20(29)-en-28-al, 3beta-hydroxy- (MNXM97456; chebi:177424), C30H48O2, charge 0, SMILES C=C(C)[C@@H]1CC[C@]2(C=O)CC[C@]3(C)[C@H](CC[C@@H]4[C@@]5(C)CC[C@H](O)C(C)(C)[C@@H]5CC[C@]43C)[C@@H]12
- H2O (WATER; mnx:WATER), H2O, charge 0, SMILES [H]O[H]

The same reaction in each source database:
- ModelSEED rxn48065: O2 + Betulin + Reduced flavin = 2 H2O + H+ + Flavin + betulin aldehyde
